Ligand: eplerenone
Type: synthetic organic, approved drug

Targets:
- Mineralocorticoid receptor [NR3C2] (antagonist, selective; pKi 6.9; human; PMID 18038968)
- Mineralocorticoid receptor [NR3C2] (antagonist; pIC50 6.4; human)